Dbh+Slc18a1
Organism: Mus musculus

Receptors in cell-cell communication lists:
Adra1a (Alpha-1A adrenergic receptor): listed by CellChatDB v2; Noradrenaline signalling; non-protein signaling
Adra1b (Alpha-1B adrenergic receptor): listed by CellChatDB v2; Noradrenaline signalling; non-protein signaling
Adra1d (Alpha-1D adrenergic receptor): listed by CellChatDB v2; Noradrenaline signalling; non-protein signaling
Adra2a (Alpha-2A adrenergic receptor): listed by CellChatDB v2; Noradrenaline signalling; non-protein signaling
Adra2b (Alpha-2B adrenergic receptor): listed by CellChatDB v2; Noradrenaline signalling; non-protein signaling
Adra2c (Alpha-2C adrenergic receptor): listed by CellChatDB v2; Noradrenaline signalling; non-protein signaling
Adrb1 (Beta-1 adrenergic receptor): listed by CellChatDB v2; Noradrenaline signalling; non-protein signaling
Adrb2 (Beta-2 adrenergic receptor): listed by CellChatDB v2; Noradrenaline signalling; non-protein signaling
Adrb3 (Beta-3 adrenergic receptor): listed by CellChatDB v2; Noradrenaline signalling; non-protein signaling